Relations of Homo sapiens ZNF284 in Comparative Toxicogenomics Database, through Pathway Commons
This database curates links between chemicals and genes. Its gene-to-gene pairs are inferred by rule, often only because both genes are linked to the same chemical, so the cited papers may not show a direct effect.

ZNF284 has its state changed by AQP7 [PMID 11972053, 32406909]; AQP9 [PMID 11972053, 19341753, 32406909]; AS3MT [PMID 28537708, 32406909]; CTSL [PMID 23968587, 32406909]; GSTO1 [PMID 16930657, 32406909]; PNP [PMID 12928150, 19248796, 32406909]; SLCO1B1 [PMID 16479312, 32406909].
ZNF284 is affected by 4,4'-sulfonyldiphenol [PMID 31601247]; arsenite(3-) [PMID 32406909]; benzo[a]pyrene [PMID 27901495]; bisphenol A [PMID 31601247]; butanal [PMID 26079696]; crotonaldehyde [PMID 20471460]; leflunomide [PMID 28988120]; methylisothiazolinone [PMID 31629900]; ozone [PMID 35430440]; propanal [PMID 26079696]; trichostatin A [PMID 24935251]; valproic acid [PMID 24935251].
ZNF284 is in a complex with G3BP1.